A compound

Properties:
Sequence: Cys Tyr Cys Arg Ile Pro Ala Cys Ile Ala Gly Glu Arg Arg Tyr Gly Thr Cys Ile Tyr Gln Gly Arg Leu Trp Ala Phe Cys Cys (Disulfide bridge: 1-29; 3-18; 8-28)
Type: Peptide
Organism: Homo sapiens

Classification:
Bioactive peptides > Others > Microbicidal and cytotoxic peptide

The compound described above: Defensin alpha-2
KEGG compound C16055

Cross-references:
PubChem: 47205365
ChEBI: 80277
NIKKAJI: J2.797.011G
